ACVR2A (activin A receptor, type IIA)
Signalling relations curated in SPIKE. Organism: Homo sapiens.

- Member of: ACVR2A/B (family)
- Interacts with: PLSCR1 (IP) [PMID 16713569]; DAXX (Y2H) [PMID 11483955, 17145710]